Curated chemical-gene interactions, Comparative Toxicogenomics Database (part 5 of 15)
Organism: Homo sapiens

- the compound promotes the reaction [G3BP1 protein binds to EMC2 mRNA] (PMID 32406909)
- the compound promotes the reaction [G3BP1 protein binds to EMC7 mRNA] (PMID 32406909)
- the compound promotes the reaction [G3BP1 protein binds to EMD mRNA] (PMID 32406909)
- the compound promotes the reaction [G3BP1 protein binds to EMG1 mRNA] (PMID 32406909)
- the compound inhibits the reaction [G3BP1 protein binds to EML1 mRNA] (PMID 32406909)
- the compound promotes the reaction [G3BP1 protein binds to EMP2 mRNA] (PMID 32406909)
- the compound inhibits the reaction [G3BP1 protein binds to EMSY mRNA] (PMID 32406909)
- the compound inhibits the reaction [G3BP1 protein binds to ENAH mRNA] (PMID 32406909)
- the compound promotes the reaction [G3BP1 protein binds to ENO1 protein] (PMID 32406909)
- the compound results in increased oxidation of and results in decreased activity of ENO1 protein (PMID 20196163)
- the compound promotes the reaction [G3BP1 protein binds to ENSA mRNA] (PMID 32406909)
- the compound promotes the reaction [G3BP1 protein binds to ENY2 mRNA] (PMID 32406909)
- the compound inhibits the reaction [G3BP1 protein binds to EP300 mRNA] (PMID 32406909)
- EP300 protein affects the reaction [the compound results in decreased expression of SQSTM1 protein] (PMID 33097607)
- EP300 protein affects the reaction [the compound results in increased acetylation of TP53 protein] (PMID 33097607)
- EP300 protein affects the reaction [the compound results in increased expression of and results in increased lipidation of MAP1LC3B protein] (PMID 33097607)
- the compound inhibits the reaction [G3BP1 protein binds to EP400 mRNA] (PMID 32406909)
- the compound inhibits the reaction [benzyloxycarbonylleucyl-leucyl-leucine aldehyde results in increased ubiquitination of EPAS1 protein] (PMID 22447124)
- the compound results in increased expression of and results in decreased degradation of EPAS1 protein (PMID 22447124)
- EPAS1 protein affects the reaction [the compound results in decreased phosphorylation of TP53 protein] (PMID 22447124)
- the compound inhibits the reaction [G3BP1 protein binds to EPB41L3 mRNA] (PMID 32406909)
- the compound promotes the reaction [G3BP1 protein binds to EPB41L4A-AS1 mRNA] (PMID 32406909)
- the compound inhibits the reaction [G3BP1 protein binds to EPB41L5 mRNA] (PMID 32406909)
- the compound inhibits the reaction [G3BP1 protein binds to EPC2 mRNA] (PMID 32406909)
- the compound promotes the reaction [G3BP1 protein binds to EPCIP mRNA] (PMID 32406909)
- the compound inhibits the reaction [G3BP1 protein binds to EPG5 mRNA] (PMID 32406909)
- [sodium the compound results in increased abundance of the compound] which results in decreased expression of EPHA1 protein (PMID 32076005)
- [sodium the compound results in increased abundance of the compound] which results in decreased expression of EPHA2 protein (PMID 32076005)
- the compound inhibits the reaction [G3BP1 protein binds to EPHA4 mRNA] (PMID 32406909)
- [sodium the compound results in increased abundance of the compound] which results in increased expression of EPHX1 mRNA (PMID 32076005)
- the compound inhibits the reaction [G3BP1 protein binds to EPRS1 mRNA] (PMID 32406909)
- the compound promotes the reaction [G3BP1 protein binds to ERAL1 mRNA] (PMID 32406909)
- [the compound co-treated with tetrandrine] results in decreased expression of ERBB2 protein (PMID 31934280)
- the compound results in increased expression of and results in increased phosphorylation of ERBB2 protein (PMID 31773452)
- ERBB2 affects the reaction [the compound results in decreased expression of IL6 protein] (PMID 31773452)
- ERBB2 affects the reaction [the compound results in decreased expression of NDRG1 protein] (PMID 31773452)
- ERBB2 affects the reaction [the compound results in increased expression of PCNA protein] (PMID 31773452)
- ERBB2 affects the reaction [the compound results in increased expression of PTGS2 protein] (PMID 31773452)
- ERBB2 affects the reaction [the compound results in increased secretion of TGFA protein] (PMID 31773452)
- ERBB2 affects the susceptibility to the compound (PMID 31773452)
- Fulvestrant inhibits the reaction [the compound results in decreased expression of ERBB2 mRNA] (PMID 31646340)
- the compound inhibits the reaction [G3BP1 protein binds to ERC1 mRNA] (PMID 32406909)
- the compound inhibits the reaction [G3BP1 protein binds to ERCC6 mRNA] (PMID 32406909)
- the compound inhibits the reaction [G3BP1 protein binds to ERCC6L mRNA] (PMID 32406909)
- the compound promotes the reaction [G3BP1 protein binds to ERG28 mRNA] (PMID 32406909)
- the compound promotes the reaction [G3BP1 protein binds to ERH mRNA] (PMID 32406909)
- the compound promotes the reaction [G3BP1 protein binds to ERI3 mRNA] (PMID 32406909)
- the compound inhibits the reaction [G3BP1 protein binds to ERMP1 mRNA] (PMID 32406909)
- the compound inhibits the reaction [G3BP1 protein binds to ERN1 mRNA] (PMID 32406909)
- 2-(4-chlorophenoxy)-N-(4-(2-(4-chlorophenoxy)acetamido)cyclohexyl)acetamide inhibits the reaction [the compound results in increased expression of ERO1A protein] (PMID 35964836, 37659621)
- 2-aminoethoxydiphenyl borate inhibits the reaction [the compound results in increased expression of ERO1A protein] (PMID 37659621)
- the compound promotes the reaction [G3BP1 protein binds to ERP29 mRNA] (PMID 32406909)
- the compound inhibits the reaction [G3BP1 protein binds to ESCO1 mRNA] (PMID 32406909)
- the compound inhibits the reaction [G3BP1 protein binds to ESCO2 mRNA] (PMID 32406909)
- the compound promotes the reaction [G3BP1 protein binds to ESD mRNA] (PMID 32406909)
- the compound inhibits the reaction [G3BP1 protein binds to ESPL1 mRNA] (PMID 32406909)
- the compound inhibits the reaction [Estradiol binds to ESR1 protein] (PMID 11014213)
- the compound inhibits the reaction [G3BP1 protein binds to ESYT1 mRNA] (PMID 32406909)
- the compound promotes the reaction [G3BP1 protein binds to ETFA mRNA] (PMID 32406909)
- the compound promotes the reaction [G3BP1 protein binds to ETFB mRNA] (PMID 32406909)
- the compound promotes the reaction [ETS1 protein binds to IKBKB promoter] (PMID 30177839)
- the compound promotes the reaction [TP53 protein binds to ETS1 protein] (PMID 30177839)
- ETS1 protein inhibits the reaction [the compound results in increased expression of MDM2 protein] (PMID 30177839)
- ETS1 protein inhibits the reaction [the compound results in increased expression of MDM2 protein modified form] (PMID 30177839)
- ETS1 protein promotes the reaction [the compound results in decreased expression of IKBKB mRNA] (PMID 30177839)
- ETS1 protein promotes the reaction [the compound results in decreased expression of IKBKB protein] (PMID 30177839)
- ETS1 protein promotes the reaction [the compound results in increased expression of GADD45A protein] (PMID 30177839)
- TP53 protein promotes the reaction [the compound results in increased expression of ETS1 mRNA] (PMID 30177839)
- TP53 protein promotes the reaction [the compound results in increased expression of ETS1 protein] (PMID 30177839)
- the compound inhibits the reaction [G3BP1 protein binds to ETS2 mRNA] (PMID 32406909)
- the compound inhibits the reaction [G3BP1 protein binds to ETV1 mRNA] (PMID 32406909)
- the compound inhibits the reaction [G3BP1 protein binds to ETV3 mRNA] (PMID 32406909)
- the compound inhibits the reaction [G3BP1 protein binds to ETV5 mRNA] (PMID 32406909)
- the compound promotes the reaction [G3BP1 protein binds to EVA1A mRNA] (PMID 32406909)
- the compound promotes the reaction [G3BP1 protein binds to EVA1B mRNA] (PMID 32406909)
- the compound inhibits the reaction [G3BP1 protein binds to EVC mRNA] (PMID 32406909)
- the compound inhibits the reaction [G3BP1 protein binds to EVPL mRNA] (PMID 32406909)
- the compound inhibits the reaction [G3BP1 protein binds to EXOC2 mRNA] (PMID 32406909)
- the compound inhibits the reaction [G3BP1 protein binds to EXOC4 mRNA] (PMID 32406909)
- the compound inhibits the reaction [G3BP1 protein binds to EXOC6B mRNA] (PMID 32406909)
- the compound promotes the reaction [G3BP1 protein binds to EXOSC1 mRNA] (PMID 32406909)
- the compound promotes the reaction [G3BP1 protein binds to EXOSC8 mRNA] (PMID 32406909)
- the compound inhibits the reaction [G3BP1 protein binds to EYA1 mRNA] (PMID 32406909)
- the compound inhibits the reaction [G3BP1 protein binds to EYA4 mRNA] (PMID 32406909)
- the compound inhibits the reaction [F2 protein results in increased abundance of Calcium] (PMID 22244921)
- the compound inhibits the reaction [F2 protein results in increased abundance of Nitric Oxide] (PMID 22244921)
- the compound inhibits the reaction [F2 protein results in increased phosphorylation of NOS3 protein] (PMID 22244921)
- the compound promotes the reaction [G3BP1 protein binds to FABP4 mRNA] (PMID 32406909)
- the compound promotes the reaction [G3BP1 protein binds to FABP5 mRNA] (PMID 32406909)
- [sodium the compound results in increased abundance of the compound] which results in increased expression of FADS3 mRNA (PMID 38630284)
- the compound inhibits the reaction [G3BP1 protein binds to FAM120A mRNA] (PMID 32406909)
- the compound inhibits the reaction [G3BP1 protein binds to FAM13B mRNA] (PMID 32406909)
- the compound promotes the reaction [G3BP1 protein binds to FAM162A mRNA] (PMID 32406909)
- the compound inhibits the reaction [G3BP1 protein binds to FAM168A mRNA] (PMID 32406909)
- the compound inhibits the reaction [G3BP1 protein binds to FAM20B mRNA] (PMID 32406909)
- the compound promotes the reaction [G3BP1 protein binds to FAM210A mRNA] (PMID 32406909)
- the compound promotes the reaction [G3BP1 protein binds to FAM210B mRNA] (PMID 32406909)
- the compound promotes the reaction [G3BP1 protein binds to FAM220A mRNA] (PMID 32406909)
- the compound inhibits the reaction [G3BP1 protein binds to FAM53B mRNA] (PMID 32406909)
- the compound inhibits the reaction [G3BP1 protein binds to FAM83D mRNA] (PMID 32406909)
- the compound promotes the reaction [G3BP1 protein binds to FAM86DP mRNA] (PMID 32406909)
- the compound promotes the reaction [G3BP1 protein binds to FAM86EP mRNA] (PMID 32406909)
- the compound inhibits the reaction [G3BP1 protein binds to FAM91A1 mRNA] (PMID 32406909)
- the compound inhibits the reaction [G3BP1 protein binds to FANCD2 mRNA] (PMID 32406909)
- the compound inhibits the reaction [G3BP1 protein binds to FANCI mRNA] (PMID 32406909)
- 4-aminophenylarsenoxide inhibits the reaction [the compound binds to FANCL protein] (PMID 28535027)
- the compound inhibits the reaction [G3BP1 protein binds to FAR1 mRNA] (PMID 32406909)
- the compound promotes the reaction [G3BP1 protein binds to FARP1 mRNA] (PMID 32406909)
- the compound promotes the reaction [G3BP1 protein binds to FARSB mRNA] (PMID 32406909)
- the compound promotes the reaction [G3BP1 protein binds to FAS mRNA] (PMID 32406909)
- the compound inhibits the reaction [G3BP1 protein binds to FASN mRNA] (PMID 32406909)
- the compound inhibits the reaction [G3BP1 protein binds to FAT4 mRNA] (PMID 32406909)
- the compound promotes the reaction [G3BP1 protein binds to FAU mRNA] (PMID 32406909)
- the compound inhibits the reaction [G3BP1 protein binds to FBF1 mRNA] (PMID 32406909)
- the compound promotes the reaction [G3BP1 protein binds to FBL mRNA] (PMID 32406909)
- the compound inhibits the reaction [G3BP1 protein binds to FBN1 mRNA] (PMID 32406909)
- the compound inhibits the reaction [G3BP1 protein binds to FBN2 mRNA] (PMID 32406909)
- the compound inhibits the reaction [G3BP1 protein binds to FBRSL1 mRNA] (PMID 32406909)
- the compound inhibits the reaction [G3BP1 protein binds to FBXL20 mRNA] (PMID 32406909)
- the compound inhibits the reaction [G3BP1 protein binds to FBXO42 mRNA] (PMID 32406909)
- the compound inhibits the reaction [G3BP1 protein binds to FBXW11 mRNA] (PMID 32406909)
- FBXW7 gene mutant form results in increased susceptibility to the compound (PMID 24457827)
- [FBXW7 gene mutant form results in increased susceptibility to the compound] which results in increased expression of MYC protein (PMID 24457827)
- the compound inhibits the reaction [G3BP1 protein binds to FBXW8 mRNA] (PMID 32406909)
- the compound promotes the reaction [G3BP1 protein binds to FCGBP protein] (PMID 32406909)
- the compound inhibits the reaction [G3BP1 protein binds to FCHO2 mRNA] (PMID 32406909)
- the compound inhibits the reaction [G3BP1 protein binds to FCHSD1 mRNA] (PMID 32406909)
- the compound promotes the reaction [G3BP1 protein binds to FDFT1 mRNA] (PMID 32406909)
- the compound inhibits the reaction [G3BP1 protein binds to FDPS protein] (PMID 32406909)
- the compound promotes the reaction [G3BP1 protein binds to FDX1 mRNA] (PMID 32406909)
- the compound inhibits the reaction [G3BP1 protein binds to FEM1C mRNA] (PMID 32406909)
- the compound inhibits the reaction [G3BP1 protein binds to FEN1 protein] (PMID 32406909)
- the compound inhibits the reaction [G3BP1 protein binds to FER mRNA] (PMID 32406909)
- the compound inhibits the reaction [G3BP1 protein binds to FER1L4 mRNA] (PMID 32406909)
- [sodium the compound results in increased abundance of the compound] which results in decreased expression of FGFR3 mRNA (PMID 32076005)
- the compound inhibits the reaction [G3BP1 protein binds to FHIP1A mRNA] (PMID 32406909)
- the compound promotes the reaction [G3BP1 protein binds to FHL2 mRNA] (PMID 32406909)
- the compound inhibits the reaction [G3BP1 protein binds to FIGN mRNA] (PMID 32406909)
- the compound promotes the reaction [G3BP1 protein binds to FIGNL1 protein] (PMID 32406909)
- the compound promotes the reaction [G3BP1 protein binds to FIS1 mRNA] (PMID 32406909)
- the compound promotes the reaction [G3BP1 protein binds to FKBP1A mRNA] (PMID 32406909)
- the compound inhibits the reaction [G3BP1 protein binds to FKTN mRNA] (PMID 32406909)
- [sodium the compound results in increased abundance of the compound] which results in decreased expression of FLG mRNA (PMID 32076005)
- U 0126 inhibits the reaction [[sodium the compound results in increased abundance of the compound] which results in decreased expression of FLG mRNA] (PMID 32076005)
- the compound promotes the reaction [G3BP1 protein binds to FLNA protein] (PMID 32406909)
- the compound inhibits the reaction [G3BP1 protein binds to FLNB mRNA] (PMID 32406909)
- the compound inhibits the reaction [G3BP1 protein binds to FLNC mRNA] (PMID 32406909)
- the compound inhibits the reaction [G3BP1 protein binds to FLYWCH1 mRNA] (PMID 32406909)
- the compound inhibits the reaction [G3BP1 protein binds to FMN2 mRNA] (PMID 32406909)
- the compound inhibits the reaction [G3BP1 protein binds to FMNL2 mRNA] (PMID 32406909)
- the compound inhibits the reaction [G3BP1 protein binds to FMR1 mRNA] (PMID 32406909)
- the compound inhibits the reaction [G3BP1 protein binds to FN1 mRNA] (PMID 32406909)
- the compound promotes the reaction [G3BP1 protein binds to FN3KRP mRNA] (PMID 32406909)
- the compound inhibits the reaction [G3BP1 protein binds to FNBP1 mRNA] (PMID 32406909)
- the compound inhibits the reaction [G3BP1 protein binds to FNBP1L mRNA] (PMID 32406909)
- the compound inhibits the reaction [G3BP1 protein binds to FNDC11 mRNA] (PMID 32406909)
- the compound inhibits the reaction [G3BP1 protein binds to FNIP1 mRNA] (PMID 32406909)
- the compound inhibits the reaction [Fulvestrant results in increased expression of FOS mRNA] (PMID 31646340)
- the compound promotes the reaction [G3BP1 protein binds to FOS mRNA] (PMID 32406909)
- Fulvestrant inhibits the reaction [the compound results in increased expression of FOS mRNA] (PMID 31646340)
- G3BP1 protein affects the reaction [the compound results in increased expression of FOS protein] (PMID 32406909)
- [sodium the compound results in increased abundance of the compound] which results in decreased expression of FOS mRNA (PMID 32076005)
- the compound inhibits the reaction [G3BP1 protein binds to FOXA1 mRNA] (PMID 32406909)
- Fulvestrant inhibits the reaction [the compound results in decreased expression of FOXA1 mRNA] (PMID 31646340)
- the compound inhibits the reaction [G3BP1 protein binds to FOXJ2 mRNA] (PMID 32406909)
- the compound inhibits the reaction [G3BP1 protein binds to FOXK1 mRNA] (PMID 32406909)
- the compound inhibits the reaction [G3BP1 protein binds to FOXN2 mRNA] (PMID 32406909)
- Wortmannin inhibits the reaction [the compound results in increased phosphorylation of FOXO1 protein] (PMID 24024143)
- the compound inhibits the reaction [G3BP1 protein binds to FOXO3 mRNA] (PMID 32406909)
- Wortmannin inhibits the reaction [the compound results in increased phosphorylation of FOXO3 protein] (PMID 24024143)
- [sodium the compound results in increased abundance of the compound] which results in decreased expression of FOXQ1 mRNA (PMID 32076005)
- the compound promotes the reaction [G3BP1 protein binds to FRG1 mRNA] (PMID 32406909)
- the compound inhibits the reaction [G3BP1 protein binds to FRS2 mRNA] (PMID 32406909)
- the compound inhibits the reaction [G3BP1 protein binds to FRYL mRNA] (PMID 32406909)
- the compound inhibits the reaction [Fulvestrant results in increased expression of FST mRNA] (PMID 31646340)
- Fulvestrant inhibits the reaction [the compound results in increased expression of FST mRNA] (PMID 31646340)
- the compound promotes the reaction [G3BP1 protein binds to FSTL3 protein] (PMID 32406909)
- [sodium the compound results in increased abundance of the compound] which results in increased expression of FTH1 mRNA (PMID 32076005)
- the compound promotes the reaction [G3BP1 protein binds to FTL mRNA] (PMID 32406909)
- [sodium the compound results in increased abundance of the compound] which results in increased expression of FTL mRNA (PMID 32076005, 38630284)
- the compound inhibits the reaction [G3BP1 protein binds to FUBP3 mRNA] (PMID 32406909)
- the compound promotes the reaction [G3BP1 protein binds to FUNDC1 mRNA] (PMID 32406909)
- the compound promotes the reaction [G3BP1 protein binds to FXN mRNA] (PMID 32406909)
- the compound promotes the reaction [G3BP1 protein binds to G0S2 mRNA] (PMID 32406909)
- the compound inhibits the reaction [G3BP1 protein binds to G2E3 mRNA] (PMID 32406909)
- the compound inhibits the reaction [G3BP1 protein binds to GABBR1 mRNA] (PMID 32406909)
- the compound inhibits the reaction [G3BP1 protein binds to GABRA3 mRNA] (PMID 32406909)
- the compound inhibits the reaction [G3BP1 protein binds to GAN mRNA] (PMID 32406909)
- the compound inhibits the reaction [G3BP1 protein binds to GAPVD1 mRNA] (PMID 32406909)
- the compound inhibits the reaction [G3BP1 protein binds to GATA6 mRNA] (PMID 32406909)
- the compound inhibits the reaction [G3BP1 protein binds to GBF1 mRNA] (PMID 32406909)
- the compound inhibits the reaction [G3BP1 protein binds to GCA protein] (PMID 32406909)
- the compound inhibits the reaction [G3BP1 protein binds to GCLC mRNA] (PMID 32406909)
- the compound inhibits the reaction [G3BP1 protein binds to GCN1 mRNA] (PMID 32406909)
- the compound inhibits the reaction [G3BP1 protein binds to GDI2 protein] (PMID 32406909)
- the compound inhibits the reaction [G3BP1 protein binds to GFM1 mRNA] (PMID 32406909)
- the compound inhibits the reaction [G3BP1 protein binds to GFPT1 mRNA] (PMID 32406909)
- the compound inhibits the reaction [G3BP1 protein binds to GLCCI1 mRNA] (PMID 32406909)
- the compound inhibits the reaction [G3BP1 protein binds to GLIS1 mRNA] (PMID 32406909)
- the compound inhibits the reaction [G3BP1 protein binds to GLUD1 mRNA] (PMID 32406909)
- the compound inhibits the reaction [G3BP1 protein binds to GMCL1 mRNA] (PMID 32406909)
- the compound inhibits the reaction [G3BP1 protein binds to GNAI2 protein] (PMID 32406909)
- the compound inhibits the reaction [G3BP1 protein binds to GNAI3 protein] (PMID 32406909)
- the compound inhibits the reaction [G3BP1 protein binds to GNE mRNA] (PMID 32406909)
- the compound inhibits the reaction [G3BP1 protein binds to GNPAT mRNA] (PMID 32406909)
- the compound inhibits the reaction [G3BP1 protein binds to GNPTAB mRNA] (PMID 32406909)
- the compound inhibits the reaction [G3BP1 protein binds to GOLGA3 mRNA] (PMID 32406909)
- the compound inhibits the reaction [G3BP1 protein binds to GOLGB1 mRNA] (PMID 32406909)
- the compound inhibits the reaction [G3BP1 protein binds to GON4L mRNA] (PMID 32406909)
- the compound inhibits the reaction [G3BP1 protein binds to GPATCH8 mRNA] (PMID 32406909)
- the compound inhibits the reaction [G3BP1 protein binds to GPHN protein] (PMID 32406909)
- the compound inhibits the reaction [G3BP1 protein binds to GPM6A mRNA] (PMID 32406909)
- the compound inhibits the reaction [G3BP1 protein binds to GPSM2 mRNA] (PMID 32406909)
- the compound inhibits the reaction [G3BP1 protein binds to GPT2 mRNA] (PMID 32406909)
- the compound inhibits the reaction [G3BP1 protein binds to GPX1 protein] (PMID 32406909)
- the compound inhibits the reaction [G3BP1 protein binds to GRAMD1B mRNA] (PMID 32406909)
- the compound inhibits the reaction [G3BP1 protein binds to GRB10 mRNA] (PMID 32406909)
- the compound inhibits the reaction [G3BP1 protein binds to GRHL1 mRNA] (PMID 32406909)
- the compound inhibits the reaction [G3BP1 protein binds to GRPEL2 mRNA] (PMID 32406909)
- the compound inhibits the reaction [G3BP1 protein binds to GTF2A1 mRNA] (PMID 32406909)
- the compound inhibits the reaction [G3BP1 protein binds to GTF3C3 mRNA] (PMID 32406909)
- the compound inhibits the reaction [G3BP1 protein binds to GTPBP1 mRNA] (PMID 32406909)
- the compound inhibits the reaction [G3BP1 protein binds to GULP1 mRNA] (PMID 32406909)
- the compound inhibits the reaction [G3BP1 protein binds to HACE1 mRNA] (PMID 32406909)
- the compound inhibits the reaction [G3BP1 protein binds to HAUS6 mRNA] (PMID 32406909)
- the compound inhibits the reaction [G3BP1 protein binds to HBS1L mRNA] (PMID 32406909)
- the compound inhibits the reaction [G3BP1 protein binds to HEATR1 mRNA] (PMID 32406909)
- the compound inhibits the reaction [G3BP1 protein binds to HEATR6 mRNA] (PMID 32406909)
- the compound inhibits the reaction [G3BP1 protein binds to HECTD1 mRNA] (PMID 32406909)
- the compound inhibits the reaction [G3BP1 protein binds to HECTD4 mRNA] (PMID 32406909)
- the compound inhibits the reaction [G3BP1 protein binds to HELB mRNA] (PMID 32406909)
- the compound inhibits the reaction [G3BP1 protein binds to HELZ2 mRNA] (PMID 32406909)
- the compound inhibits the reaction [G3BP1 protein binds to HELZ mRNA] (PMID 32406909)
- the compound inhibits the reaction [G3BP1 protein binds to HERC1 mRNA] (PMID 32406909)
- the compound inhibits the reaction [G3BP1 protein binds to HERC2 mRNA] (PMID 32406909)
- the compound inhibits the reaction [G3BP1 protein binds to HERC5 mRNA] (PMID 32406909)
- the compound inhibits the reaction [G3BP1 protein binds to HIF1A mRNA] (PMID 32406909)
- the compound inhibits the reaction [G3BP1 protein binds to HIP1 mRNA] (PMID 32406909)
- the compound inhibits the reaction [G3BP1 protein binds to HIPK1 mRNA] (PMID 32406909)
- the compound inhibits the reaction [G3BP1 protein binds to HIPK2 mRNA] (PMID 32406909)
- the compound inhibits the reaction [G3BP1 protein binds to HIPK3 mRNA] (PMID 32406909)
- the compound inhibits the reaction [G3BP1 protein binds to HIVEP1 mRNA] (PMID 32406909)
- the compound inhibits the reaction [G3BP1 protein binds to HIVEP2 mRNA] (PMID 32406909)
- the compound inhibits the reaction [G3BP1 protein binds to HK2 mRNA] (PMID 32406909)
- the compound inhibits the reaction [G3BP1 protein binds to HLTF mRNA] (PMID 32406909)
- the compound inhibits the reaction [G3BP1 protein binds to HMBOX1 mRNA] (PMID 32406909)
- the compound inhibits the reaction [G3BP1 protein binds to HMMR mRNA] (PMID 32406909)
- the compound inhibits the reaction [G3BP1 protein binds to HNRNPUL1 mRNA] (PMID 32406909)
- the compound inhibits the reaction [G3BP1 protein binds to HOXB5 mRNA] (PMID 32406909)
- the compound inhibits the reaction [G3BP1 protein binds to HPRT1 protein] (PMID 32406909)
- the compound inhibits the reaction [G3BP1 protein binds to HPS3 mRNA] (PMID 32406909)
- the compound inhibits the reaction [G3BP1 protein binds to HSPA13 mRNA] (PMID 32406909)
- the compound inhibits the reaction [G3BP1 protein binds to HSPG2 mRNA] (PMID 32406909)
- the compound inhibits the reaction [G3BP1 protein binds to HTT mRNA] (PMID 32406909)
- the compound inhibits the reaction [G3BP1 protein binds to HUWE1 mRNA] (PMID 32406909)
- the compound inhibits the reaction [G3BP1 protein binds to IARS1 mRNA] (PMID 32406909)
- the compound inhibits the reaction [G3BP1 protein binds to IBTK mRNA] (PMID 32406909)
- the compound inhibits the reaction [G3BP1 protein binds to IDH2 protein] (PMID 32406909)
- the compound inhibits the reaction [G3BP1 protein binds to IFIH1 mRNA] (PMID 32406909)
- the compound inhibits the reaction [G3BP1 protein binds to IFT172 mRNA] (PMID 32406909)
- the compound inhibits the reaction [G3BP1 protein binds to IFT81 mRNA] (PMID 32406909)
- the compound inhibits the reaction [G3BP1 protein binds to IGF2BP1 mRNA] (PMID 32406909)
- the compound inhibits the reaction [G3BP1 protein binds to IGF2R mRNA] (PMID 32406909)
- the compound inhibits the reaction [G3BP1 protein binds to IL6R mRNA] (PMID 32406909)
- the compound inhibits the reaction [G3BP1 protein binds to IL7R mRNA] (PMID 32406909)
- the compound inhibits the reaction [G3BP1 protein binds to INCENP mRNA] (PMID 32406909)
- the compound inhibits the reaction [G3BP1 protein binds to INO80 mRNA] (PMID 32406909)
- the compound inhibits the reaction [G3BP1 protein binds to INPPL1 mRNA] (PMID 32406909)
- the compound inhibits the reaction [G3BP1 protein binds to INTS1 mRNA] (PMID 32406909)
- the compound inhibits the reaction [G3BP1 protein binds to INTS8 mRNA] (PMID 32406909)
- the compound inhibits the reaction [G3BP1 protein binds to INTS9 mRNA] (PMID 32406909)
- the compound inhibits the reaction [G3BP1 protein binds to IPMK mRNA] (PMID 32406909)
- the compound inhibits the reaction [G3BP1 protein binds to IPO5 mRNA] (PMID 32406909)
- the compound inhibits the reaction [G3BP1 protein binds to IPO7 mRNA] (PMID 32406909)
- the compound inhibits the reaction [G3BP1 protein binds to IPO8 mRNA] (PMID 32406909)
- the compound inhibits the reaction [G3BP1 protein binds to IPW mRNA] (PMID 32406909)
- the compound inhibits the reaction [G3BP1 protein binds to IQGAP1 mRNA] (PMID 32406909)
- the compound inhibits the reaction [G3BP1 protein binds to IQGAP3 mRNA] (PMID 32406909)
- the compound inhibits the reaction [G3BP1 protein binds to IRAK2 mRNA] (PMID 32406909)
- the compound inhibits the reaction [G3BP1 protein binds to ITCH mRNA] (PMID 32406909)
- the compound inhibits the reaction [G3BP1 protein binds to ITPR1 mRNA] (PMID 32406909)
- the compound inhibits the reaction [G3BP1 protein binds to ITPR3 mRNA] (PMID 32406909)
- the compound inhibits the reaction [G3BP1 protein binds to ITPRID2 mRNA] (PMID 32406909)
- the compound inhibits the reaction [G3BP1 protein binds to ITPRIPL2 mRNA] (PMID 32406909)
- the compound inhibits the reaction [G3BP1 protein binds to ITSN1 mRNA] (PMID 32406909)
- the compound inhibits the reaction [G3BP1 protein binds to JADE1 mRNA] (PMID 32406909)
- the compound inhibits the reaction [G3BP1 protein binds to JADE3 mRNA] (PMID 32406909)
- the compound inhibits the reaction [G3BP1 protein binds to JAG1 mRNA] (PMID 32406909)
- the compound inhibits the reaction [G3BP1 protein binds to JAK1 mRNA] (PMID 32406909)
- the compound inhibits the reaction [G3BP1 protein binds to JMJD1C mRNA] (PMID 32406909)
- the compound inhibits the reaction [G3BP1 protein binds to JMY mRNA] (PMID 32406909)
- the compound inhibits the reaction [G3BP1 protein binds to KANK1 mRNA] (PMID 32406909)
- the compound inhibits the reaction [G3BP1 protein binds to KANSL1 mRNA] (PMID 32406909)
- the compound inhibits the reaction [G3BP1 protein binds to KAT2B mRNA] (PMID 32406909)
- the compound inhibits the reaction [G3BP1 protein binds to KAT6A mRNA] (PMID 32406909)
- the compound inhibits the reaction [G3BP1 protein binds to KAT6B mRNA] (PMID 32406909)
- the compound inhibits the reaction [G3BP1 protein binds to KAT7 mRNA] (PMID 32406909)
- the compound inhibits the reaction [G3BP1 protein binds to KBTBD2 mRNA] (PMID 32406909)
- the compound inhibits the reaction [G3BP1 protein binds to KCNH5 mRNA] (PMID 32406909)
- the compound inhibits the reaction [G3BP1 protein binds to KCNV1 mRNA] (PMID 32406909)
- the compound inhibits the reaction [G3BP1 protein binds to KCTD12 mRNA] (PMID 32406909)
- the compound inhibits the reaction [G3BP1 protein binds to KDM3A mRNA] (PMID 32406909)
- the compound inhibits the reaction [G3BP1 protein binds to KDM3B mRNA] (PMID 32406909)
- the compound inhibits the reaction [G3BP1 protein binds to KDM4A mRNA] (PMID 32406909)
- the compound inhibits the reaction [G3BP1 protein binds to KDM5C mRNA] (PMID 32406909)
- the compound inhibits the reaction [G3BP1 protein binds to KDM7A mRNA] (PMID 32406909)
- the compound inhibits the reaction [G3BP1 protein binds to KIAA0232 mRNA] (PMID 32406909)
- the compound inhibits the reaction [G3BP1 protein binds to KIAA1217 mRNA] (PMID 32406909)
- the compound inhibits the reaction [G3BP1 protein binds to KIAA1549 mRNA] (PMID 32406909)
- the compound inhibits the reaction [G3BP1 protein binds to KIAA1671 mRNA] (PMID 32406909)
- the compound inhibits the reaction [G3BP1 protein binds to KIDINS220 mRNA] (PMID 32406909)
- the compound inhibits the reaction [G3BP1 protein binds to KIF11 mRNA] (PMID 32406909)
- the compound inhibits the reaction [G3BP1 protein binds to KIF13A mRNA] (PMID 32406909)
- the compound inhibits the reaction [G3BP1 protein binds to KIF13B mRNA] (PMID 32406909)
- the compound inhibits the reaction [G3BP1 protein binds to KIF14 mRNA] (PMID 32406909)
- the compound inhibits the reaction [G3BP1 protein binds to KIF15 mRNA] (PMID 32406909)
- the compound inhibits the reaction [G3BP1 protein binds to KIF16B mRNA] (PMID 32406909)

Compound: arsenite (MeSH C015001)
